iCstr1197FB23 (BioModels MODEL2304270003): Glycine, serine and threonine metabolism
Organism: Corynebacterium striatum
27 reactions and 32 genes.

reaction | equation | compartment | EC | gene rule | PMID
ASPK: Aspartate kinase | L-Aspartate + ATP <-> 4-Phospho-L-aspartate + ADP | default | 2.7.2.4 | I6J27_02055 | -
ASAD: Aspartate-semialdehyde dehydrogenase | L-Aspartate 4-semialdehyde + Nicotinamide adenine dinucleotide phosphate + Phosphate <-> 4-Phospho-L-aspartate + H+ + Nicotinamide adenine dinucleotide phosphate - reduced | default | 1.2.1.11 | I6J27_02050 | -
ATHRDHr: L-allo-threonine dehydrogenase | L-Allo-threonine + Nicotinamide adenine dinucleotide phosphate <-> L-2-Amino-3-oxobutanoate + H+ + Nicotinamide adenine dinucleotide phosphate - reduced | default | 1.1.1.381 | I6J27_02600 | -
CHOLD: Choline dehydrogenase | Choline + Nicotinamide adenine dinucleotide -> Betaine aldehyde + H+ + Nicotinamide adenine dinucleotide - reduced | default | 1.1.1.1 | I6J27_02585 | -
BETALDHx: Betaine-aldehyde dehydrogenase | Betaine aldehyde + H2O + Nicotinamide adenine dinucleotide -> Glycine betaine + 2 H+ + Nicotinamide adenine dinucleotide - reduced | default | 1.2.1.8 | I6J27_02595 | -
BETALDHy: Betaine-aldehyde dehydrogenase | Betaine aldehyde + H2O + Nicotinamide adenine dinucleotide phosphate -> Glycine betaine + 2 H+ + Nicotinamide adenine dinucleotide phosphate - reduced | default | 1.2.1.8 | I6J27_02595 | -
HPYRRx: Hydroxypyruvate reductase (NADH) | H+ + Hydroxypyruvate + Nicotinamide adenine dinucleotide - reduced -> (R)-Glycerate + Nicotinamide adenine dinucleotide | default | 1.1.1.26, 1.1.1.29, 1.1.1.81 | I6J27_06305 | -
GLYCK: Glycerate kinase | ATP + (R)-Glycerate -> 3-Phospho-D-glycerate + ADP + H+ | default | 2.7.1.31 | I6J27_07650 | -
PGCD: Phosphoglycerate dehydrogenase | 3-Phospho-D-glycerate + Nicotinamide adenine dinucleotide -> 3-Phosphohydroxypyruvate + H+ + Nicotinamide adenine dinucleotide - reduced | default | 1.1.1.95 | I6J27_10275 or I6J27_06305 | -
PSERT: Phosphoserine transaminase | 3-Phosphohydroxypyruvate + L-Glutamate -> 2-Oxoglutarate + O-Phospho-L-serine | default | 2.6.1.52 | I6J27_12175 | -
PSP_L: Phosphoserine phosphatase (L-serine) | H2O + O-Phospho-L-serine -> Phosphate + L-Serine | default | 3.1.3.3 | I6J27_09710 or (I6J27_00960 and I6J27_03060 and I6J27_05545) | -
GHMT2r: Glycine hydroxymethyltransferase, reversible | L-Serine + 5,6,7,8-Tetrahydrofolate <-> Glycine + H2O + 5,10-Methylenetetrahydrofolate | default | 2.1.2.1 | I6J27_11415 | -
GCCa: Glycine-cleavage complex | Glycine + H+ + Lipoylprotein S2X -> S Aminomethyldihydrolipoylprotein CH6NS2X + CO2 | default | 1.4.4.2 | I6J27_07140 or I6J27_07145 | -
GCCb: Glycine cleavage complex | S Aminomethyldihydrolipoylprotein CH6NS2X + 5,6,7,8-Tetrahydrofolate -> Dihydrolipolprotein H2S2X + 5,10-Methylenetetrahydrofolate + Ammonium | default | 2.1.2.10 | I6J27_07140 or (I6J27_07135 and I6J27_07140) | -
GCCc: Glycine-cleavage complex | Dihydrolipolprotein H2S2X + Nicotinamide adenine dinucleotide -> H+ + Lipoylprotein S2X + Nicotinamide adenine dinucleotide - reduced | default | 1.8.1.4 | I6J27_13340 | -
SERD_L: L-serine deaminase | L-Serine -> Ammonium + Pyruvate | default | 4.3.1.15, 4.3.1.17, 4.3.1.19 | I6J27_08380 or I6J27_08845 | -
TRPS1: Tryptophan synthase (indoleglycerol phosphate) | C'-(3-Indolyl)-glycerol 3-phosphate + L-Serine -> Glyceraldehyde 3-phosphate + H2O + L-Tryptophan | default | 4.2.1.20 | I6J27_03415 or (I6J27_03410 and I6J27_03415) | -
PGM: Phosphoglycerate mutase | D-Glycerate 2-phosphate <-> 3-Phospho-D-glycerate | default | 5.4.2.1, 5.4.2.11, 5.4.2.12 | I6J27_00860 or I6J27_01005 or I6J27_04095 or I6J27_06365 | -
GLYCK2: Glycerate kinase | ATP + (R)-Glycerate -> D-Glycerate 2-phosphate + ADP + H+ | default | 2.7.1.165, 2.7.1.31 | I6J27_07650 | -
HPYRRy: Hydroxypyruvate reductase (NADPH) | H+ + Hydroxypyruvate + Nicotinamide adenine dinucleotide phosphate - reduced -> (R)-Glycerate + Nicotinamide adenine dinucleotide phosphate | default | 1.1.1.79, 1.1.1.81 | I6J27_06305 | -
HSDy: Homoserine dehydrogenase (NADPH) | L-Homoserine + Nicotinamide adenine dinucleotide phosphate <-> L-Aspartate 4-semialdehyde + H+ + Nicotinamide adenine dinucleotide phosphate - reduced | default | 1.1.1.3 | I6J27_10800 | -
HSK: Homoserine kinase | ATP + L-Homoserine -> ADP + H+ + O-Phospho-L-homoserine | default | 2.7.1.39 | I6J27_10795 | -
THRS: Threonine synthase | H2O + O-Phospho-L-homoserine -> Phosphate + L-Threonine | default | 4.2.3.1 | I6J27_07020 | -
THRA: Threonine aldolase | L-Threonine -> Acetaldehyde + Glycine | default | 4.1.2.48, 4.1.2.5 | I6J27_13730 | -
THRD: L-threonine dehydrogenase | Nicotinamide adenine dinucleotide + L-Threonine -> L-2-Amino-3-oxobutanoate + H+ + Nicotinamide adenine dinucleotide - reduced | default | 1.1.1.103 | I6J27_01295 | -
THRD_L: L-threonine deaminase | L-Threonine -> 2-Oxobutanoate + Ammonium | default | 4.3.1.19 | I6J27_07500 or I6J27_08380 | -
SARCOX: Sarcosine oxidase | H2O + O2 + Sarcosine -> Formaldehyde + Glycine + Hydrogen peroxide | default | 1.5.3.1 | - | -

Genes: I6J27_02050, I6J27_02055, I6J27_02600, I6J27_02595, I6J27_02585, I6J27_07140, I6J27_07145, I6J27_07135, I6J27_13340, I6J27_11415, I6J27_07650, I6J27_06305, I6J27_10800, I6J27_10795, I6J27_10275, I6J27_00860, I6J27_01005, I6J27_04095, I6J27_06365, I6J27_12175, I6J27_09710, I6J27_00960, I6J27_03060, I6J27_05545, I6J27_08380, I6J27_08845, I6J27_13730, I6J27_01295, I6J27_07500, I6J27_07020, I6J27_03415, I6J27_03410